Curated chemical-gene interactions, Comparative Toxicogenomics Database
Organism: Homo sapiens

The compound results in decreased localization of protein:
- SOX17 (PMID 24154490)

Effects on cell and tissue processes:
- the compound results in decreased positive regulation of protein import into nucleus, in Pluripotent Stem Cells, Cells, Cultured (PMID 24154490)

Compound: chlorophacinone (MeSH C004662)
